Reaction: [Undecaprenyl-galactose-(beta1->3)-galactofuranose-(alpha1->3)] 20 (MNXM1092402) [side 1] = [Undecaprenyl-galactose-(beta1->3)-galactofuranose-(alpha1->3)] 20 (MNXM1092402) [side 2]
Mass and charge balanced. Transport between compartments.
Compounds:
- [Undecaprenyl-galactose-(beta1->3)-galactofuranose-(alpha1->3)] 20 (MNXM1092402; biggM:OA67)

The same reaction in each source database:
- BiGG: [Undecaprenyl-galactose-(beta1->3)-galactofuranose-(alpha1->3)] 20 [periplasm] = [Undecaprenyl-galactose-(beta1->3)-galactofuranose-(alpha1->3)] 20 [cytosol]

Names: O antigen group O:67 flippase

Source identifiers: BiGG OA67F
MetaNetX MNXR160097
